Pathway figure: Important growth factors and cellular signalling pathways involved in tumourigenesis and angiogenesis of NETs
Paper: Targeted therapy of gastroenteropancreatic neuroendocrine tumours: preclinical strategies and future targets. E T Aristizabal Prada, et al. Endocr Connect. 2018 Jan;7(1):R1-R25. PMC5754510, F1
Text mining of the figure suggests these Homo sapiens genes: GAS1, SMO, IRS1, PTEN, GLI1, PDK1, BAD, TSC2, CDK6, EIF4E, CTNNB1, MDM2, ATM, CDK1, CDK2, CDK3

Caption: Important growth factors and cellular signalling pathways involved in tumourigenesis and angiogenesis of NETs. PI3K–Akt–mTOR pathway, Ras–Raf–MEK–ERK pathway, Wnt/beta-catenin pathway, Notch-1 signalling and Hedgehog signalling, cyclin-dependent kinases in a cellular context.
